MNXR196609: reaction in the MetaNetX namespace

Reaction: elymoclavine aldehyde + a reduced flavin + O2 = an oxidized flavin + Paspalic acid + H2O
Not balanced or not checked.
Compounds:
- elymoclavine aldehyde (MNXM1100689; metacycM:CPD-14471), C16H17N2O, charge 1, SMILES C[NH+]1CC(C=O)=C[C@@H]2C3=CC=CC4=C3C(=CN4)C[C@H]21
- a reduced flavin (MNXM728238; chebi:62787), C12H11N4O2*, charge 0, SMILES [*]N1C2=CC(C)=C(C)C=C2NC2=C1NC(=O)NC2=O
- O2 (MNXM735438; chebi:15379), O2, charge 0, SMILES O=O
- an oxidized flavin (MNXM729100; chebi:60531), C12H8N4O2*, charge -1, SMILES [*]N1C2=CC(C)=C(C)C=C2N=C2C(=O)[N-]C(=O)N=C21
- Paspalic acid (MNXM8991; keggC:C22432), C16H16N2O2, charge 0, SMILES CN1CC(C(=O)O)=C[C@@H]2C3=CC=CC4=C3C(=CN4)C[C@H]21
- H2O (WATER; mnx:WATER), H2O, charge 0, SMILES [H]O[H]
EC numbers: 1.14.14

The same reaction in each source database:
- MetaCyc RXN-11394: elymoclavine aldehyde + dioxygen + a reduced [NADPH-hemoprotein reductase] => paspalate + H2O + an oxidized [NADPH-hemoprotein reductase] + H+
